betaxanthin biosynthesis (via dopaxanthin)

Organisms with evidence: Amanita muscaria
Source: MetaCyc

Reaction steps:
1. L-tyrosine + betalamate => H+ + portulacaxanthin II + H2O (RXN-8487; spontaneous)
2. portulacaxanthin II + oxygen + L-ascorbate => dopaxanthin + H2O + L-dehydro-ascorbate (EC 1.14.17.-; RXN-8488)
   enzyme: portulacaxanthin II,L-ascorbate:oxygen oxidoreductase, gene not recorded (protein subunit 1 tyrosinase + subunit 2 tyrosinase)
3. L-dopa + betalamate => H+ + dopaxanthin + H2O (RXN-8491; spontaneous)
4. 2 dopaxanthin + oxygen => 2 dopaxanthin quinone + 2 H2O (EC 1.10.3.-; RXN-8489)
   enzyme: dopaxanthin oxidase, gene not recorded (protein subunit 1 tyrosinase + subunit 2 tyrosinase)
   follows step 2
5. dopaxanthin quinone + H+ => betanidin (RXN-8490; spontaneous)

Identifier: PWY-5404
Pathway class: Betalaine Alkaloid Biosynthesis
Part of: superpathway of betalain biosynthesis
Linked pathways: L-tyrosine -> betalamic acid biosynthesis; L-dopa -> betalamic acid biosynthesis
Expected taxonomic range: Fungi; Caryophyllales
Expected taxonomic range: Fungi; Caryophyllales
References: PMID 16212790, 15805475, 16277424, 16177911, 16163341, 15968512, 12620337

Summary:
General Background

Betaxanthins represent a subclass of betalains, the nitrogen-containing compounds that replace the anthocyanins in the order of Caryophyllales and some higher fungi [PMID 12620337] [PMID 16212790]. These pigments are biosynthesized by the condensation of betalamic acid ( betalamic acid biosynthesis) and amino acids/amines forming a Schiff-base that causes the yellow to orange colors (λ max 470-486 nm) [Christinet04].

Pigments such as anthocyanins and carotenoids are important ecological means to attract pollinators. It could be demonstrated that betalains are equally developed pigments to fill out this physiological function. Betaxanthins are able to fluoresce by absorbing blue light and emitting green light [PMID 16177911]. That implies a complex light-filtering system to create a contrasting fluorescent pattern as violet betacyanins absorb those emitted wavelengths of the yellow betaxanthins. Those findings about fluorescent flowers have been discussed as a new possibility for pollinator perception [PMID 16163341].

About This Pathway

This pathway demonstrates the formation of betaxanthins such as portulacaxanthin II and dopaxanthin by means of non-enzymatic condensation from the amino acids L-tyrosine and L-DOPA, respectively. Tyrosinases have been described as capable to use those betaxanthins [PMID 16277424] as substrates for further metabolization.

From those results, an alternative pathway has been proposed for the formation of betanidin which involves a tyrosinase activity that converts dopaxanthin into dopaxanthinquinone. Dopaxanthinquinone is than spontaneously cyclisized into betanidin [PMID 15805475]. A similar approach has been undertaken to delineate alternative metabolism for the formation of 2-descarboxy-betanidin (compare betacyanin biosynthesis (via dopamine)) by acting of those tyrosinases on the amine-derived intermediates such as dopamine-betaxanthin to produce the corresponding quinone [PMID 15968512]. This article also describes miraxanthin III (tyramine as amine moiety) as an alternative substrate for the tyrosinase to form dopamine-betaxanthin, usually derived from the precursor dopamine.
